Organism: Pseudomonas aeruginosa PAO1
Source: Abasy Atlas
Method: natural decomposition of the regulatory network into locally independent modules

Genes:
- PA2588
- PA3854
- PA4340
- PA4676
- amiR: aliphatic amidase regulator
- lpdV: dihydrolipoamide dehydrogenase
- mutY: A / G specific adenine glycosylase

Regulatory module: Module M20.33: base-excision repair
Enriched processes: base-excision repair (GO:0006284, q = 3.8e-02); transcription antitermination (GO:0031564, q = 3.8e-02); regulation of cellular amide catabolic process (GO:0034251, q = 3.8e-02); cellular catabolic process (GO:0044248, q = 3.8e-02); positive regulation of hydrolase activity (GO:0051345, q = 4.7e-02)
